Events in order:
1. Molecular initiating event: Mitochondrial Complex I inhibition [molecular level]
2. Key event: Altered, Redox Homeostasis [molecular level]
3. Key event: Mitochondrial electron transport chain, disrupted [cellular level]
4. Key event: Mitochondrial ATP production, decreased [cellular level]
5. Key event: Disruption, Glucolipid metabolism [cellular level]
6. Key event: Disruption, neurotransmitter release [molecular level]
7. Key event: Abnormal, Behavior [individual level]
8. Adverse outcome: impaired, Larval development [population level]
9. Adverse outcome: Increase, Malformations [population level]
10. Adverse outcome: Increased Mortality [population level]
11. Adverse outcome: Decrease, Population growth rate [population level]

Causal links:
- Mitochondrial Complex I inhibition -> Altered, Redox Homeostasis (adjacent, evidence high, quantitative understanding high)
- Altered, Redox Homeostasis -> Mitochondrial electron transport chain, disrupted (adjacent, evidence high, quantitative understanding high)
- Mitochondrial electron transport chain, disrupted -> Mitochondrial ATP production, decreased (adjacent, evidence moderate, quantitative understanding moderate)
- Mitochondrial ATP production, decreased -> Disruption, Glucolipid metabolism (adjacent, evidence high, quantitative understanding moderate)
- Mitochondrial ATP production, decreased -> Disruption, neurotransmitter release (adjacent, evidence moderate, quantitative understanding moderate)
- Disruption, Glucolipid metabolism -> impaired, Larval development (adjacent, evidence high, quantitative understanding high)
- Disruption, neurotransmitter release -> Abnormal, Behavior (adjacent, evidence high, quantitative understanding high)
- Abnormal, Behavior -> impaired, Larval development (adjacent, evidence moderate, quantitative understanding moderate)
- impaired, Larval development -> Increase, Malformations (adjacent, evidence low, quantitative understanding low)
- Increase, Malformations -> Increased Mortality (adjacent, evidence low, quantitative understanding low)
- Increased Mortality -> Decrease, Population growth rate (adjacent, evidence high, quantitative understanding high)

Prototypical stressors: 1,1'-Ethane-1,2-diylbis(pentabromobenzene) (CAS 84852-53-9)

Taxa (evidence): zebrafish (high)
Life stages: Embryo (high), Larvae (high)
Sex: Unspecific

Name: DBDPE-induced inhibition of mitochondrial complex Ⅰ leading to population decline via neurotoxicity and metabotoxicity.
Adverse outcome pathway 564, AOP-Wiki. Short name: DBDPE inhibits mitochondria leading to population decline

Abstract:
The stressor DBDPE, used as a substitute for PBDEs, has widespread industrial applications. When zebrafish (Danio rerio) were cultured in water with high concentrations of DBDPE (100nM), multigenerational and transgenerational effects were observed in subsequent generations which increase malformation rate and decrease the survival rate. When nicotinamide riboside (NR) was added to the culture water, the adverse effects of DBDPE was alleviated (Yang et al., 2023). This intervention led us to determine that the disruption of regeneration of NAD+, which indicates the inhibition of mitochondria complex Ⅰ, serves as the molecular initiating event, triggering a series of downstream key events.
The molecular initiating event, inhibition of mitochondrial complex Ⅰ induces disruption of redox homeostasis, then disrupts the mitochondrial electron transport chain (Karamanlidis et al., 2013; Titov et al., 2016), leading to decreased ATP production(Vartak, Porras and Bai, 2013; Yang et al., 2023), following disrupts glucolipids metabolism (Gao et al., 2022; Vendemiale et al., 2001; Wang et al., 2014). Also, ATP production disrupts affecting neurotransmitter release(Harris, Jolivet and Attwell, 2012), resulting in the larvae behavior abnormality(Cavalcante et al., 2017; Ji et al., 2022; Yu et al., 2022). Finally, the impact of glucolipids metabolism and abnormal behavior in zebrafish larvae impairs larval development(Langer-Jaesrich, Kienle, Köhler and Gerhardt, 2010; Lu et al., 2019; Wu et al., 2021), then increasing the occurrence of malformations, which ultimately increasing mortality rates of larvae. The culmination of these effects is an overall decline in population growth rate, representing the adverse outcome of disruption of redox homeostasis.

Background:
Decabromodiphenyl ethane (DBDPE) is a novel brominated flame retardant that is becoming increasingly prevalent in environmental and biota samples. As the molecular mechanism of its effects on living organisms remains unclear, this AOP is developed for its toxicity from the molecular level to the population level.

Development strategy:
In this study, zebrafish embryos were exposed to DBDPE until 120 hours post fertilization (hpf) to assess its toxicity. Behavioral tests, neurotransmitter analysis, and transcriptome investigations on neurodevelopment-related genes revealed the neurotoxicity of DBDPE. Metabolomics analysis focusing on glycolipid metabolism, oxidative phosphorylation, and oxidative stress were conducted to validate metabolism alterations. The mitochondrial performance was evaluated by mitochondrial oxidative respiration tests including mitochondrial respiratory chain complex activities, mitochondrial membrane potential, and ATP contents, which demonstrated inhibited mitochondrial function. Furthermore, the addition of nicotinamide riboside was found to restore the impairments caused by DBDPE on mitochondria and neurons, indicating the molecular initiating event underlying its toxicity.

Regulatory relevance (Increased Mortality):
Increased mortality is one of the most common regulatory assessment endpoints, along with reduced growth and reduced reproduction.

Regulatory relevance (Decrease, Population growth rate):
Maintenance of sustainable fish and wildlife populations (i.e., adequate to ensure long-term delivery of valued ecosystem services) is a widely accepted regulatory goal upon which risk assessments and risk management decisions are based.

Overall assessment:
This AOP is developed for zebrafish embryos exposed up to 120 hpf at the larval stage without a specific gender. It provides novel insight into the toxic mechanisms of DBDPE as well as other emerging pollutants.

Domain of applicability:
The research is conducted on zebrafish embryos up to 120 hpf, transitioning from the embryo to larval stage.

Essentiality of the key events:
When NR, which can rebalance redox homeostasis, is co-exposed with DBDPE, restores DBDPE-induced mitochondrial impairments and resultant neurotoxicity, oxidative stress as well as glycolipid metabolism in zebrafish larvae.

Weight of evidence:
KER 1: Inhibition of Mitochondrial Complex Ⅰ leads to Altered, Redox Homeostasis
The inhibition of mitochondrial complex Ⅰ will change the redox homeostasis which indicate the change of NAD+ /NADH ratio. In female nude mice, treated by metformin can inhibit the mitochondrial complex Ⅰ, which further decrease the ratio(Parisotto et al., 2022). Also, in mouse and mice hepatocytes, rotenone can inhibit the complex Ⅰ and reduce the NADH/NAD state(Alshawi and Agius, 2019). What’s more, the DBDPE inhibit the complex Ⅰ and alter the NAD+/NADH ratio in zebrafish larvae(Yang et al., 2023).
KER 2: Altered, Redox Homeostasis leads to Disruption, Mitochondrial electron transport chain
The change of NAD+/NADH ratio which also indicate the alteration of redox homeostasis, will disrupt the mitochondrial electron transport chain (ETC). In human, obesity will impair the ETC further decrease NAD+/NADH ratio which ultimately lead to accelerate heart failure (Karamanlidis et al., 2013). Also, in the human HeLa cells, when a gene LbNOX that inducing a compartment-specific increase of the NAD/NADH ratio is added to the mitochondria, the impact of doxycycline bring to the ETC is mitigated(Titov et al., 2016). In zebrafish larvae, the larvae impact by DBDPE have decrease in NAD+/NADH ratio and disrupted ETC, when nicotinamide riboside (NR) was added to the culture water, the adverse effects of DBDPE was alleviated(Yang et al., 2023).
KER3: Disruption, Mitochondrial electron transport chain leads to Decrease, Mitochondrial ATP production
Disruption of the mitochondrial electron transport chain impairs mitochondrial respiration, leading to decreased ATP production.
KER4: Decrease, Mitochondrial ATP production leads to Disruption, Glucolipid metabolism
The decrease of mitochondrial ATP contents or synthesis can disrupt glucolipid metabolism. In male SD rats, DBDPE can decrease ATP synthesis which induce disruption in glycolipid metabolism(Gao et al., 2022). Methionine and choline deficient diet in rats can induce nonalcoholic steatohepatitis and reduce ATP content result in dysregulated hepatic glycolipid metabolism(Vendemiale et al., 2001). Streptozotocin induced type 1 diabetic mice also reduced their ATP contents then make glycolipid metabolism dysregulated(Wang et al., 2014).
KER5: Disruption, Glucolipid metabolism leads to impaired, Larval development
The disruption in glycolipid metabolism can cause impaired in larval growth or development. In zebrafish larvae, procymidone can influence the lipid metabolism then cause developmental toxicity. Also, under co-exposure of neonicotinoid pesticide acetamiprid and cadmium will induce harmful effects on glycolipid metabolism which result in inhibitory effect on the growth of larvae. In silkworm, Overexpression of BmFoxO can induce disruption in glycolipid metabolism then affect growth.
KER6: Decrease, Mitochondrial ATP production leads to Disruption, Neurotransmitter release
Synapses are the primary sites of ATP consumption in the brain. The decrease in mitochondrial ATP production would likely impair neurotransmitter release at the synapse(Harris et al., 2012).
KER7: Disruption, Neurotransmitter release leads to Abnormal, Behavior
Disruption of neurotransmitter release will lead to behavior change. In zebrafish, 6PPD and zinc chloride both can altered neurotransmitter result in abnormal behavior, and DBDPE can elevate multiple neurotransmitters in larvae resulting in hyperactivity. What’s more, in rats, HIV antiretroviral drug Efavirenz can Altered neurotransmitters glutamate and GABA then lead to anxiety-like and depression-like behavior.
KER8: Abnormal, Behavior leads to impaired, Larval development
Abnormal behavior, such as impaired prey recognition caused by chlorpyrifos (CHP) exposure, can hinder larval feeding and ultimately impact their development(Langer-Jaesrich et al., 2010).
KER9: impaired, Larval development leads to Increase, Malformations
Impaired larval development may result in an increased incidence of malformations, as most of such malformations are linked to developmental failures.
KER10: Increase, Malformations leads to Increased Mortality
As the malformation in fish will impact its feeding and development, it’s reasonable to infer the increase of malformation will lead to increase in mortality.

Known modulating factors:
Modulating Factors（MF） | impact or result | involved KER
| |

References:
A. Alshawi and L. Agius. (2019), “Low metformin causes a more oxidized mitochondrial NADH/NAD redox state in hepatocytes and inhibits gluconeogenesis by a redox-independent mechanism,” The Journal of Biological Chemistry, Vol. 294/8, pp. 2839–2853, https://doi.org/10.1074/jbc.RA118.006670.
G. I. T. Cavalcante et al. (2017), “HIV antiretroviral drug Efavirenz induces anxiety-like and depression-like behavior in rats: evaluation of neurotransmitter alterations in the striatum,” European Journal of Pharmacology, Vol. 799, pp. 7–15, https://doi.org/10.1016/j.ejphar.2017.02.009.
L. Gao et al. (2022), “Fat mass and obesity-associated gene (FTO) hypermethylation induced by decabromodiphenyl ethane causing cardiac dysfunction via glucolipid metabolism disorder,” Ecotoxicology and Environmental Safety, Vol. 237, p. 113534, https://doi.org/10.1016/j.ecoenv.2022.113534.
J. J. Harris, R. Jolivet and D. Attwell. (2012), “Synaptic energy use and supply,” Neuron, Vol. 75/5, pp. 762–777, https://doi.org/10.1016/j.neuron.2012.08.019.
G. Hu et al. (2023), “Combined toxicity of acetamiprid and cadmium to larval zebrafish (Danio rerio) based on metabolomic analysis,” The Science of the Total Environment, Vol. 867, p. 161539, https://doi.org/10.1016/j.scitotenv.2023.161539.
J. Ji et al. (2022), “Multiview behavior and neurotransmitter analysis of zebrafish dyskinesia induced by 6PPD and its metabolites,” The Science of the Total Environment, Vol. 838/Pt 2, p. 156013, https://doi.org/10.1016/j.scitotenv.2022.156013.
G. Karamanlidis et al. (2013), “Mitochondrial Complex I Deficiency Increases Protein Acetylation and Accelerates Heart Failure,” Cell Metabolism, Vol. 18/2, pp. 239–250, https://doi.org/10.1016/j.cmet.2013.07.002.
M. Langer-Jaesrich et al. (2010), “Impairment of trophic interactions between zebrafish (Danio rerio) and midge larvae (Chironomus riparius) by chlorpyrifos,” Ecotoxicology, Vol. 19/7, pp. 1294–1301, https://doi.org/10.1007/s10646-010-0516-x.
Z. Lu et al. (2019), “Overexpression of BmFoxO inhibited larval growth and promoted glucose synthesis and lipolysis in silkworm,” Molecular genetics and genomics: MGG, Vol. 294/6, pp. 1375–1383, https://doi.org/10.1007/s00438-019-01550-2.
M. Parisotto et al. (2022), “The NAMPT Inhibitor FK866 Increases Metformin Sensitivity in Pancreatic Cancer Cells,” Cancers, Vol. 14/22, p. 5597, https://doi.org/10.3390/cancers14225597.
Y. Sun et al. (2023), “Multi- and Transgenerational Developmental Impairments Are Induced by Decabromodiphenyl Ethane (DBDPE) in Zebrafish Larvae,” Environmental Science & Technology, Vol. 57/7, pp. 2887–2897, American Chemical Society, https://doi.org/10.1021/acs.est.3c00032.
D. V. Titov et al. (2016), “Complementation of mitochondrial electron transport chain by manipulation of the NAD+/NADH ratio,” Science, Vol. 352/6282, pp. 231–235, American Association for the Advancement of Science, https://doi.org/10.1126/science.aad4017.
R. Vartak, C. A.-M. Porras and Y. Bai. (2013), “Respiratory supercomplexes: structure, function and assembly,” Protein & Cell, Vol. 4/8, pp. 582–590, https://doi.org/10.1007/s13238-013-3032-y.
G. Vendemiale et al. (2001), “Mitochondrial oxidative injury and energy metabolism alteration in rat fatty liver: Effect of the nutritional status,” Hepatology, Vol. 33/4, pp. 808–815, https://doi.org/10.1053/jhep.2001.23060.
C. Wang et al. (2014), “Hepatic Overexpression of ATP Synthase β Subunit Activates PI3K/Akt Pathway to Ameliorate Hyperglycemia of Diabetic Mice,” Diabetes, Vol. 63/3, pp. 947–959, https://doi.org/10.2337/db13-1096.
A. Wu et al. (2021), “Developmental toxicity of procymidone to larval zebrafish based on physiological and transcriptomic analysis,” Comparative Biochemistry and Physiology Part C: Toxicology & Pharmacology, Vol. 248, p. 109081, https://doi.org/10.1016/j.cbpc.2021.109081.
L. Yang et al. (2023), “Mitochondrial Dysfunction Was Involved in Decabromodiphenyl Ethane-Induced Glucolipid Metabolism Disorders and Neurotoxicity in Zebrafish Larvae,” Environmental Science & Technology, Vol. 57/30, pp. 11043–11055, American Chemical Society, https://doi.org/10.1021/acs.est.3c03552.
F. Yu et al. (2022), “Zinc alters behavioral phenotypes, neurotransmitter signatures, and immune homeostasis in male zebrafish (Danio rerio),” The Science of the Total Environment, Vol. 828, p. 154099, https://doi.org/10.1016/j.scitotenv.2022.154099.